Cdc42ep5 (MGI:MGI:1929745)
GO-CAM causal activity model. Organism: Mus musculus.

Annotated activities:
- Cdc42ep5 acts causally upstream of or within JNK cascade [PMID 10490598]
- Cdc42ep5 acts causally upstream of or within Rho protein signal transduction [PMID 10490598]
- Cdc42ep5 has protein binding; input Cdc42 [PMID 11035016]
Other statements:
- Cdc42ep5 (located in cytoplasm) [PMID 10490598]
- Cdc42ep5 (located in plasma membrane) [PMID 11035016]